The Blood-Brain Barrier (BBB) Family (TC 1.A.146)
=================================================

Transporter Classification Database family. Class 1: Channels/Pores; subclass 1.A: α-Type Channels.

The Blood-Brain Barrier (BBB) Family The blood vessels that vascularize the central nervous system (CNS) confir the properties of the BBB (Waithe et al. 2024). The BBB allows these blood vessels to tightly regulate the movement of ions, molecules, and cells between the blood and the brain. The BBB is held together by tight junctions (see TC family 1.H.1) of the neighboring endothelial cells of the barrier, more specifically by tight junction proteins (TJPs or claudins), which can take the form of either integral transmembrane proteins or accessory cytoplasmic membrane proteins. BBB permeability can be affected by various factors, including but not limited to TJP expression, size, shape, charge, and type of extravascular molecules, as well as the nature of the vascular beds. The BBB is essential for proper maintenance of CNS function, and its structural integrity has been implicated in several disorders and conditions. For instance, it has been shown that in the cases of traumatic brain injury (TBI), TBI-associated edema, and increased intracranial pressure are primarily caused by cases of hyperpermeability seen because of BBB dysfunction. Intravital microscopy is a reliable method for measuring BBB hyperpermeability in rodent models of BBB dysfunction in vivo. Waithe et al. 2024 described the surgical and imaging methods for determining changes in BBB permeability at the level of the pial microvasculature in a mouse model of TBI using intravital microscopy. See TC family 1.H.! for examples of claudins that may conprise BBBs. The transporters associated with the BBB have been identified (Tremblay et al. 2024). The neuroprotective function of food-derived active peptides in CNS diseases, as well as the source of BBB penetrating peptides (BBB-shuttles) and the mechanisms of transmembrane transport have been reviewed (Li et al. 2023). Computational modeling of pharmaceuticals has been achieved with an emphasis on crossing the BBB (Alves et al. 2025). The BBB is a crucial structure for maintaining homeostasis within the central nervous system, and its integrity plays a pivotal role in the onset and progression of epilepsy. Epileptic seizures can disrupt the molecular architecture of the BBB, including the loss of tight junction proteins (Huang et al. 2025).